Causal activity model. Organism: Danio rerio.

1. activity of lmna [mutant phenotype: PMID 35348702]
   is causally upstream of or within heart contraction [mutant phenotype: PMID 35348702]
2. activity of lmna [mutant phenotype: PMID 35348702]
   is causally upstream of or within heart morphogenesis [mutant phenotype: PMID 35348702]
3. activity of dspa [genetic interaction: PMID 35348702]
   is causally upstream of or within heart contraction [genetic interaction: PMID 35348702]
4. activity of dspb [genetic interaction: PMID 35348702]
   is causally upstream of or within heart contraction [genetic interaction: PMID 35348702]

Gene products: dspa, dspb, lmna

Model: Heart contraction enabled by dspa, dspb and lmna Drer